2-butenal
Cavia porcellus, Comparative Toxicogenomics Database, MeSH C012796

2-butenal results in increased activity of protein:
- TRPA1 (PMID 18568077)
